PI3K signaling pathway in cancer onset and progression
Modulation of the PI3K/Akt signaling pathway by resveratrol in cancer: molecular mechanisms and therapeutic opportunity. Neda Hedayati, et al. Discov Oncol. 2025 Dec;16(NA). PMC12052642, F3

Role of PI3K signaling pathway in cancer onset and progression. The PI3K/AKT signaling pathway promotes cancer by (1) enhancing cell growth, protein synthesis, and energy storage through mTOR activation. (2) Inhibiting apoptosis and autophagy via suppression of pro-apoptotic proteins and P53. (3) Supporting cell survival, proliferation, and resistance to therapy

Candidate Homo sapiens genes, from OCR of the figure and alias matching: PTEN, AKT3, AKT2, BAX, BAD, XIAP, MDM2
